Organism: Homo sapiens

Regulation collected from pathway and interaction resources:
- AR (Androgen receptor) regulates transcription of [this gene product] [HTRIdb; PMID 20610535]

Intercellular roles and location: intracellular

Target: SRL
Identifier: Q86TD4
Protein name: Sarcalumenin